Reaction: NADH + 2-chloromaleylacetic acid = Maleylacetate + NAD(+)
Not balanced or not checked.
Compounds:
- NADH (MNXM10; chebi:57945), C21H27N7O14P2, charge -2, SMILES NC(=O)C1=CN([C@@H]2O[C@H](COP(=O)([O-])OP(=O)([O-])OC[C@H]3O[C@@H](N4C=NC5=C4N=CN=C5N)[C@H](O)[C@@H]3O)[C@@H](O)[C@H]2O)C=CC1
- 2-chloromaleylacetic acid (MNXM34930; chebi:28489), C6H5ClO5, charge 0, SMILES O=C(O)CC(=O)/C=C(/Cl)C(=O)O
- Maleylacetate (MNXM1363850; seedM:cpd01498), C6H4O5, charge -2, SMILES O=C([O-])/C=C\C(=O)CC(=O)[O-]
- NAD(+) (MNXM8; chebi:57540), C21H26N7O14P2, charge -1, SMILES NC(=O)C1=CC=C[N+]([C@@H]2O[C@H](COP(=O)([O-])OP(=O)([O-])OC[C@H]3O[C@@H](N4C=NC5=C4N=CN=C5N)[C@H](O)[C@@H]3O)[C@@H](O)[C@H]2O)=C1

The same reaction in each source database:
- ModelSEED: NADH + 2-Chloromaleylacetate = NAD + Maleylacetate

Names: maleylacetate reductase
EC numbers: 1.3.1.32 (maleylacetate reductase)
Source identifiers: ModelSEED rxn03656
MetaNetX MNXR134541
